A compound

[Properties]
* Formula: C21H32O2
* Exact mass: 316.2402
* Mol weight: 316.48

Name of this compound: 17beta-Hydroxy-6alpha,17-dimethylandrost-4-en-3-one
KEGG compound C15108
Also called: 6alpha,17alpha-Dimethyltestosterone

[Cross-references]
* PubChem: 17396105
* NIKKAJI: J2.792.956G
